glycolysis II (from fructose 6-phosphate)

Source: MetaCyc pathway diagram

Processes:
1. H2O + β-D-fructose 1,6-bisphosphate => F6P + phosphate
   catalysed by: Fbp (needs or is activated by Mg2+, citrate, sulfate, phosphoenolpyruvate) (inhibited by phosphoenolpyruvate, β-D-fructose 2,6-bisphosphate, AMP, β-D-glucose 6-phosphate); fructose-1,6-bisphosphatase 2; Fbp; D-fructose 1,6-bisphosphatase class 2/sedoheptulose 1,7-bisphosphatase (inhibited by AMP); fructose-1,6-bisphosphatase [cytoplasm]; YbhA; FBPase [chloroplast stroma]; GlpX (needs or is activated by phosphoenolpyruvate, Mn2+) (inhibited by phosphate, Li+, ADP); YggF (needs or is activated by Mn2+, L-dithiothreitol) (inhibited by ATP, phosphate, potassium chloride, Li+); fructose-1,6-bisphosphatase 1; PhoA
2. ATP + F6P => H+ + ADP + β-D-fructose 1,6-bisphosphate
   catalysed by: 6-phosphofructokinase (needs or is activated by citrate [leucoplast], F6P [leucoplast]) (inhibited by ATP [leucoplast], ADP [leucoplast], phosphoenolpyruvate [leucoplast], 2-phospho-D-glycerate [leucoplast], sodium sulfate [leucoplast], 3-phospho-D-glycerate [leucoplast]); PfkA (needs or is activated by ADP, F6P, Mg2+, GDP) (inhibited by phosphoenolpyruvate); PFK-A; chloroplastic 6-phosphofructokinase [chloroplast] (inhibited by 3-phospho-D-glycerate [chloroplast], phosphoenolpyruvate [chloroplast], ATP [chloroplast], 2-phosphoglycolate [chloroplast], 2-phospho-D-glycerate [chloroplast]); PFK-B; PfkA; cytosolic 6-phosphofructokinase (inhibited by ATP); PSK I [plastid] (needs or is activated by phosphate [plastid]) (inhibited by 13-DPG [plastid], 2-phospho-D-glycerate [plastid], phosphoenolpyruvate [plastid], ADP [plastid], 2-phosphoglycolate [plastid]); PfkB (needs or is activated by Mg2+) (inhibited by phosphate, β-D-fructose 1,6-bisphosphate, K+, ATP); PFK II (inhibited by ADP, 2-phosphoglycolate, phosphoenolpyruvate, 13-DPG); PFK-C
3. β-D-fructose 1,6-bisphosphate <=> DHAP + D-glyceraldehyde 3-phosphate
   catalysed by: cytosolic fructose-bisphosphate aldolase; FbaA; Fba (needs or is activated by citrate); chloroplastic fructose-bisphosphate aldolase [chloroplast]; fructose-1,6-biphosphate aldolase; fructose-bisphosphate aldolase C; FbaA (needs or is activated by ammonium, K+, Zn2+) (inhibited by Ni2+, EDTA); fructose-bisphosphate aldolase; cytosolic fructose-1,6-bisphosphate aldolase (inhibited by ADP, AMP, D-ribose 5-phosphate, ATP); Fba; fructose-bisphosphate aldolase A; D-fructose 1,6-bisphosphate aldolase; FbaB; FbaB (needs or is activated by citrate) (inhibited by borohydride); fructose-1,6-phosphate aldolase (inhibited by DHAP); Fba (inhibited by EDTA); fructose-bisphosphate aldolase B; cytosolic fructose-1,6-biphosphate aldolase (needs or is activated by D-ribose 5-phosphate) (inhibited by phosphoenolpyruvate, L-dehydro-ascorbate, D-gluconate 6-phosphate); 6-deoxy-5-ketofructose 1-phosphate synthase
4. DHAP <=> D-glyceraldehyde 3-phosphate
   catalysed by: TIM; Pgk; TpiA; At3g55440 (inhibited by GSSG); TpiA (inhibited by 2-phosphoglycolate); cpTPI [chloroplast] (inhibited by iodoacetate [chloroplast], arsenate [chloroplast], copper sulfate [chloroplast], 2-phospho-D-glycerate [chloroplast], p-hydroxymercuribenzoate [chloroplast]); cTPI (inhibited by p-hydroxymercuribenzoate, iodoacetate, 2-phosphoglycolate, arsenate, copper sulfate); cytosolic triose phosphate isomerase (inhibited by 3-phospho-D-glycerate, β-D-fructose 1,6-bisphosphate, α-D-glucopyranose 1-phosphate, 2-phospho-D-glycerate, succinate, citrate, phosphoenolpyruvate, 2-phosphoglycolate, chloroacetol-phosphate, 2,3-diphospho-D-glycerate, ATP, β-D-glucose 6-phosphate, F6P)
5. phosphate + NAD+ + D-glyceraldehyde 3-phosphate <=> H+ + 13-DPG + NADH
   catalysed by: Gap; GAPDH; testis-specific glyceraldehyde-3-phosphate dehydrogenase; GAPDH (inhibited by 2,3-diphospho-D-glycerate, NADH); GapC (inhibited by β-D-fructose 1,6-bisphosphate, ATP, phosphoenolpyruvate, NADH, ADP, cyclic-AMP, AMP); glyceraldehyde-3-phosphate dehydrogenase; glyceraldehyde 3-phosphate dehydrogenase; Gap (inhibited by arsenate, L-glyceraldehyde 3-phosphate, D-glyceraldehyde 3-phosphate); NAD-dependent glyceraldehyde-3-phosphate dehydrogenase [chloroplast]; GapA (needs or is activated by arsenate) (inhibited by iodoacetate); GapA; glyceraldehyde 3-phosphate dehydrogenase (inhibited by iodoacetamide, Cu2+, p-chloromercuribenzoate, Hg2+)
6. ADP + 13-DPG <=> 3-phospho-D-glycerate + ATP
   catalysed by: Pgk; cytosolic 3-phosphoglycerate kinase (inhibited by ATP); plastidic 3-phosphoglycerate kinase [chloroplast] (inhibited by ATP [chloroplast]); phosphoglycerate kinase; PRP 2; phosphoglycerate kinase 2
7. 3-phospho-D-glycerate <=> 2-phospho-D-glycerate
   catalysed by: 2,3-bisphosphoglycerate-independent phosphoglycerate mutase 2; cytosolic cofactor-independent phosphoglycerate mutase; Pgm (needs or is activated by Mn2+, Co2+, Mg2+); phosphoglycerate mutase; cytoplasmic 2,3-bisphosphoglycerate-independent phosphoglycerate mutase; plastidic cofactor-independent phosphoglycerate mutase [plastid]; GpmM; iPGM (needs or is activated by Mg2+); 2,3-bisphosphoglycerate-independent phosphoglycerate mutase 1; PgmI
8. 3-phospho-D-glycerate <=> 2-phospho-D-glycerate
   catalysed by: PGAM-B; YKL152C; 2,3-bisphosphoglycerate-dependent phosphoglycerate mutase; PGAM-M; GpmA (needs or is activated by 2,3-diphospho-D-glycerate) (inhibited by K+, phosphate, vanadate); PGAM (needs or is activated by 2,3-diphospho-D-glycerate) (inhibited by 2-phospho-D-glycerate); BPGM; ApgM
9. 2-phospho-D-glycerate <=> H2O + phosphoenolpyruvate
   catalysed by: LOS2 [cytoplasm]; Eno; Eno (needs or is activated by Mn2+, Mg2+) (inhibited by D-threo-isocitrate, citrate); Hev b9; Eno (needs or is activated by Mg2+) (inhibited by fluoride); MBP-1; Eno (needs or is activated by Mg2+) (inhibited by fluoride, acidulated phosphate fluoride); cytosolic enolase (needs or is activated by Mg2+) (inhibited by 2-phosphoglycolate, Ni2+, Ca2+, fluoride, diphosphate); plastidic enolase [chloroplast] (needs or is activated by Mg2+ [chloroplast]) (inhibited by fluoride [chloroplast], diphosphate [chloroplast], Ca2+ [chloroplast], Ni2+ [chloroplast], 2-phosphoglycolate [chloroplast]); enolase; NSE; Eno (needs or is activated by Mg2+) (inhibited by phosphate, fluoride); MSE
10. ATP + H2O + pyruvate => phosphate + AMP + phosphoenolpyruvate + 2 H+
   catalysed by: pyruvate, water dikinase; PpsA (needs or is activated by Mg2+) (inhibited by AMP, p-hydroxymercuribenzoate, phosphoenolpyruvate, oxaloacetate, ADP, 2-oxoglutarate, oxalate, fluoride)
11. phosphoenolpyruvate + H+ + ADP <=> ATP + pyruvate
   catalysed by: pyruvate kinase R/L; CTHBP; Pyk (needs or is activated by Co2+, Mg2+, Mn2+, phosphoenolpyruvate); Pyk; Pyk (needs or is activated by Mg2+, β-D-fructose 1,6-bisphosphate); cytosolic pyruvate kinase (needs or is activated by Mg2+, K+) (inhibited by β-D-fructose 1,6-bisphosphate, ATP, glu); plastidic pyruvate kinase (needs or is activated by asp [leucoplast], Mg2+ [leucoplast], K+ [leucoplast], phosphate [leucoplast], 3-phospho-D-glycerate [leucoplast], GDP [leucoplast], trp [leucoplast], UDP [leucoplast], AMP [leucoplast], CMP [leucoplast], GMP [leucoplast]) (inhibited by Ca2+ [leucoplast], oxalate [leucoplast], Ni2+ [leucoplast], fumarate [leucoplast], citrate [leucoplast], ATP [leucoplast]); cytosolic pyruvate kinase (needs or is activated by asp, Mg2+, K+) (inhibited by oxalate, rutin, glu, quercetin); pyruvate kinase; plastidic pyruvate kinase (pyruvate kinase β subunit, pyruvate kinase α subunit) (needs or is activated by K+ [plastid], Mg2+ [plastid], D-gluconate 6-phosphate [plastid]) (inhibited by 2-oxoglutarate [plastid], oxalate [plastid], citrate [plastid]); PykF (needs or is activated by ammonium, β-D-fructose 1,6-bisphosphate, K+, Mg2+, Mn2+) (inhibited by phosphate); PykA (needs or is activated by D-ribose 5-phosphate, D-glucose 6-phosphate, K+, Mg2+, AMP) (inhibited by phosphate); PykF (needs or is activated by Ca2+, K+, Mg2+, β-D-fructose 1,6-bisphosphate) (inhibited by succinyl-CoA, GTP, Ca2+, ATP); pyruvate kinase (needs or is activated by β-D-fructose 1,6-bisphosphate, Mn2+, Mg2+, cyclic-AMP, glucose-1,6-bisphosphate) (inhibited by ala, ATP, Ca2+, ADP)

Identifier: PWY-5484
